zinc chloride
Corbicula fluminea, Comparative Toxicogenomics Database, MeSH C016837

Interactions in context:
- zinc chloride inhibits the reaction [Cadmium Chloride results in increased expression of COX1 mRNA] (PMID 16799862)
